ISCU (Homo sapiens): relations recorded in Comparative Toxicogenomics Database
Gene-to-gene relations here were derived automatically, often by joining two papers through a shared chemical. They need not mean that one gene acts on the other.

ISCU has its expression controlled by INS [PMID 28628672].
ISCU has its state changed by ABCB1 [PMID 25728017, 28903495]; ALAD [PMID 16341691, 19515364, 20510440, 28903495, 30025905, 30081045]; ALDH2 [PMID 28212632, 28903495]; BACH1 [PMID 28903495, 36096218]; GCLM [PMID 25728017, 28903495]; GSTT1 [PMID 25728017, 28903495]; HECTD4 [PMID 28212632, 28903495]; MT2A [PMID 22005883, 28903495]; MYL2 [PMID 28212632, 28903495]; SLC11A2 [PMID 25483413, 28903495]; SLC4A7 [PMID 17687451, 28903495]; STIM1 [PMID 24953315, 28903495]; TRPC1 [PMID 24953315, 28903495]; VDR [PMID 19515364, 20692022, 23433214, 28903495].
ISCU is affected by 3-isobutyl-1-methyl-7H-xanthine [PMID 28628672]; FR900359 [PMID 37730182]; aflatoxin B1 [PMID 20106945, 21632981, 21641981, 22100608, 27153756]; all-trans-retinoic acid [PMID 33167477]; aristolochic acid A [PMID 33212167]; atrazine [PMID 22378314, 22982499]; benzo[a]pyrene [PMID 20106945, 21632981]; bisphenol A [PMID 28628672, 30903817]; cadmium dichloride [PMID 25596134]; carbamazepine [PMID 25979313]; chloroacetaldehyde [PMID 25596134]; cidofovir anhydrous [PMID 25596134]; cisplatin [PMID 19561079, 25596134, 27392435]; cobalt dichloride [PMID 19376846]; copper(II) sulfate [PMID 19549813]; cyclosporin A [PMID 20106945]; dexamethasone [PMID 28628672]; diazinon [PMID 22964155]; dioxygen [PMID 25596134]; disodium selenite [PMID 18175754]; doxorubicin [PMID 25529476]; ethyl methanesulfonate [PMID 23649840]; formaldehyde [PMID 23649840]; indometacin [PMID 28628672]; lead(0) [PMID 28903495].
ISCU is affected by lipopolysaccharide [PMID 31059760]; methyl methanesulfonate [PMID 23649840]; methylparaben [PMID 31745603]; paracetamol [PMID 22230336, 25704631, 31059760, 33387578]; perfluorohexanesulfonic acid [PMID 25812627]; perfluorooctane-1-sulfonic acid [PMID 25812627]; perfluorooctanoic acid [PMID 25812627]; temozolomide [PMID 31758290]; thapsigargin [PMID 22378314]; tunicamycin [PMID 22378314]; valproic acid [PMID 29154799].